# SAMD8, sterile alpha motif domain containing 8 (Homo sapiens)

Lipid-related gene in the LIPID MAPS Proteome Database (LMP006697). Gene ID 142891. UniProt Q96LT4.

Synonyms: HEL-177; SMSr
Map Location: 10q22.2
EC Number: 2.7.8.-
Function: Sphingomyelin synthases synthesize sphingolipids through transfer of a phosphatidyl head group on to the primary hydroxyl of ceramide. SAMD8 is an endoplasmic reticulum (ER) transferase that has no sphingomyelin synthase activity but can convert phosphatidylethanolamine (PE) and ceramide to ceramide phosphoethanolamine (CPE) albeit with low product yield. Appears to operate as a ceramide sensor to control ceramide homeostasis in the endoplasmic reticulum rather than a converter of ceramides. Seems to be critical for the integrity of the early secretory pathway.
Similarity: Belongs to the sphingomyelin synthase family.
Similarity: Contains 1 SAM (sterile alpha motif) domain.
Subcellular Location: Endoplasmic reticulum membrane ; Multi-pass membrane protein .
BioCyc pathways: sphingomyelin metabolism
GO function: transferase activity (IEA)
GO process: ceramide biosynthetic process (IDA); regulation of ceramide biosynthetic process (IDA); sphingomyelin biosynthetic process (NAS)
GO component: integral component of endoplasmic reticulum membrane (IDA); integral component of membrane (NAS)
Domains: Sphingomyelin synthase-like domain; Sterile alpha motif domain; Sterile alpha motif, type 1; Sterile alpha motif/pointed domain